DDB1-CUL4A (DDB1-CUL4A E3-ubiquitination complex)
Signalling relations curated in SPIKE. Organism: Homo sapiens.
E3-ubiquitination enzyme complexthat can ubiqinate DDB2
MOLECULAR AND CELLULAR BIOLOGY, Nov. 2006, p. 7977?7990

- Complex with members: CUL4A, DDB1, RBX1
- Downstream: DDB1-CUL4A inhibits (-) DDB2 by ubiquitination [Lovejoy 2006, PMID 16940174]
- Downstream: DDB1-CUL4A activates (+) H2AX by ubiquitination [Lovejoy 2006, PMID 16940174]
- Downstream: DDB1-CUL4A inhibits (-) CDT1 by ubiquitination [Lovejoy 2006, PMID 16940174]
- Downstream: DDB1-CUL4A inhibits (-) CDKN1A by ubiquitination [Hannah 2009, PMID 19231300]
- Downstream: DDB1-CUL4A activates (+) H2A by ubiquitination, acting on H2AZ1 [Lovejoy 2006, PMID 16940174]
- Interacts with: DTL (IP) [PMID 16949367]